Ortholog: sulfite reductase (ferredoxin)
KEGG ortholog K00392
Symbol: sir
EC: 1.8.7.1

Reactions catalysed
  Hydrogen sulfide + 6 Oxidized ferredoxin + 3 H2O <=> Sulfite + 6 Reduced ferredoxin + 6 H+ (R00859)
  Hydrogen selenide + 6 Oxidized ferredoxin + 3 H2O <=> Selenite + 6 Reduced ferredoxin + 8 H+ (R03600)

Pathways
  Sulfur metabolism (map00920)
  Metabolic pathways (map01100)
  Microbial metabolism in diverse environments (map01120)
  Sulfur cycle (map01320)

Modules
  Assimilatory sulfate reduction, sulfate => H2S (M00176)
  Assimilatory sulfate reduction, plants, sulfate => H2S (M00987)

Functional classification
  Enzymes > 1. Oxidoreductases > 1.8  Acting on a sulfur group of donors > 1.8.7  With an iron-sulfur protein as acceptor > 1.8.7.1  assimilatory sulfite reductase (ferredoxin)

Genes in model organisms
  Arabidopsis thaliana (thale cress): SIR
  Oryza sativa japonica (Japanese rice): 4339248
  Mycobacterium tuberculosis H37Rv: sirA
  Synechocystis sp. PCC 6803: sir

Cross-references
  GO: 0050311

References
  Gisselmann G et al. The ferredoxin:sulphite reductase gene from Synechococcus PCC7942. Biochim Biophys Acta 1144:102-6 (1993) PMID:8347657
  Bork C et al. Isolation and characterization of a gene for assimilatory sulfite reductase from Arabidopsis thaliana. Gene 212:147-53 (1998) PMID:9661674
